isochorismatase (EC 3.3.2.1): catalytic mechanism

Isochorismatase, also known as 2,3 dihydro-2,3 dihydroxybenzoate synthase, catalyses the conversion of isochorismate, in the presence of water, to 2,3-dihydroxybenzoate and pyruvate, via the hydrolysis of a vinyl ether, an uncommon reaction in biological systems. Isochorismatase is part of the phenazine biosynthesis pathway. Phenazines are antimicrobial compounds that provide the competitive advantage for certain bacteria.
Reference protein: Phenazine biosynthesis protein PhzD1, phzD1 (P0DPB9) of Pseudomonas aeruginosa (strain ATCC 15692 / DSM 22644 / CIP 104116 / JCM 14847 / LMG 12228 / 1C / PRS 101 / PAO1)
Reaction: water (CHEBI:15377) + isochorismate(2-) (CHEBI:29780) => (2S,3S)-2,3-dihydroxy-2,3-dihydrobenzoate (CHEBI:58764) + pyruvate (CHEBI:15361)

Catalytic residues:
- Asp38 (Asp38 in PDB 1nf9 chain A, CATH 3.40.50.850): electrostatic stabiliser, proton shuttle (general acid/base)
- His37 (His37 in PDB 1nf9 chain A, CATH 3.40.50.850): electrostatic stabiliser, steric role
- Lys122 (Lys122 in PDB 1nf9 chain A, CATH 3.40.50.850): proton shuttle (general acid/base)

Mechanism proposal 1 (rating 3 of 3): The carboxylate of Asp38 acts as a general acid to protonate the substrate, yielding a carbocation/oxocarbonium ion that is then rapidly hydrated to form a hemiketal intermediate, which then decomposes spontaneously to products.
Step 1. 
References: Structure and Mechanism ofPseudomonas aeruginosaPhzD, an Isochorismatase from the Phenazine Biosynthetic Pathway†,‡,§ (PMID:12741825)
